Organism: Prochlorococcus marinus (strain MIT 9312)

Sub-pathway: (R)-lactate from methylglyoxal
Step 2 of 2: Hydroxyacylglutathione hydrolase, gene gloB (PMT9312_0559), UniProt Q31BX5, EC 3.1.2.6
  an S-(2-hydroxyacyl)glutathione + H2O = a 2-hydroxy carboxylate + glutathione + H(+) [RHEA:21864]
  Cofactors: Zn(2+)
  Function: Thiolesterase that catalyzes the hydrolysis of S-D-lactoyl-glutathione to form glutathione and D-lactic acid.
  Evidence for the pathway: by sequence model

Pathway: methylglyoxal degradation (secondary metabolite metabolism) in Prochlorococcus marinus (strain MIT 9312).
